4-ketofructose 1,6-bisphosphate (cpd15824) in ModelSEED biochemistry

formula C6H8O12P2, charge -4, mass 334.0

BiGG 4kfbp

Formed in:
- NAD + D-fructose-1,6-bisphosphate <=> NADH + H+ + 4-ketofructose 1,6-bisphosphate (rxn10520)
Consumed in:
- 4-ketofructose 1,6-bisphosphate <=> Phosphate + 4,5-diketo-6-deoxyfructose 1-phosphate (rxn10422)